MNXR176797: RXN-4207.c

Reaction: beta-D-glucose + (-)-medicarpin = (-)-Medicocarpin + H2O
Mass and charge balanced.
Compounds:
- beta-D-glucose (MNXM1364060; chebi:15903), C6H12O6, charge 0, SMILES OC[C@H]1O[C@@H](O)[C@H](O)[C@@H](O)[C@@H]1O
- (-)-medicarpin (MNXM731364; chebi:100), C16H14O4, charge 0, SMILES COC1=CC=C2C(=C1)O[C@H]1C3=C(C=C(O)C=C3)OC[C@@H]21
- (-)-Medicocarpin (MNXM2883; chebi:80390), C22H24O9, charge 0, SMILES COC1=CC2=C(C=C1)[C@@H]1COC3=CC(O[C@@H]4O[C@H](CO)[C@@H](O)[C@H](O)[C@H]4O)=CC=C3[C@@H]1O2
- H2O (WATER; mnx:WATER), H2O, charge 0, SMILES [H]O[H]

The same reaction in each source database:
- ModelSEED rxn23898 (RXN-4207.c): H2O + (-)-Medicocarpin = beta-D-Glucose + (-)-Medicarpin
